8-epidiosbulbin E acetate
Homo sapiens, Comparative Toxicogenomics Database, MeSH C534602

Interactions in context:
- CYP3A4 protein results in increased metabolism of 8-epidiosbulbin E acetate (PMID 26286065)
- Ketoconazole inhibits the reaction [CYP3A4 protein results in increased metabolism of 8-epidiosbulbin E acetate] (PMID 26286065)
